Organism: Homo sapiens
Source: UniProt tissue, tissue

Members (1271):
A4GALT, AASDH, AATF, ABCA5, ABCB10, ABCB8, ABCD4, ABCF1, ABHD1, ABHD11, ABHD14B, ABTB1, ACAD9, ACADSB, ACBD3, ACE, ACER3, ACIN1, ACOT8, ACTRT3, ADAM15, ADAM17, ADAR, ADAT1, ADD3, ADIPOR2, ADPRS, ADSL, AFF4, AFG3L2, AGAP2, AGFG1, AGTRAP, AIFM3, AKAP8L, ALG9, ALKBH1, ALKBH3, ANKAR, ANKHD1, ANKRD17, ANLN, AP3B1, AP4M1, APAF1, APIP, APMAP, ARCN1, ARF6, ARFIP1
ARHGAP1, ARHGAP17, ARHGEF1, ARHGEF11, ARHGEF12, ARHGEF5, ARHGEF6, ARL8A, ARL8B, ARTN, ARV1, ASAH2, ASAH2B, ASCC1, ASCC2, ASCC3, ASF1A, ASH2L, ASPSCR1, ATF2, ATF6, ATF6B, ATG12, ATG5, ATMIN, ATOX1, ATP2B1, ATP2B4, ATP5F1E, ATP6V0B, ATP6V0D1, ATP6V0E1, ATP6V1C1, ATP6V1E1, ATP6V1G1, ATP8B2, ATP8B4, ATPSCKMT, ATR, ATRIP, ATRX, ATXN3, AUP1, AURKAIP1, AXIN1, B3GALT5-AS1, B3GALT6, B3GAT3, B3GNT2, B4GALT1
B4GALT5, BAG1, BAG4, BAZ1B, BBC3, BBS4, BBS7, BCAP31, BCAR3, BCAS2, BCAT2, BCKDK, BCL10, BCL2L13, BCL6B, BCL7B, BCL7C, BCLAF1, BCOR, BCS1L, BDKRB2, BECN1, BICD2, BIN1, BIN3, BLCAP, BLID, BMP1, BORCS5, BPTF, BRAT1, BRD3, BRD4, BRIP1, BRWD1, BTBD1, BTBD10, BTG3, BTN3A1, C12orf57, C1D, C1GALT1C1, CAAP1, CACUL1, CALU, CAMKK2, CAMLG, CAPN1, CAPN10, CAPN2
CAPN7, CAPRIN1, CARD17P, CASK, CASP9, CBFA2T2, CBLC, CBX4, CCAR2, CCDC124, CCDC59, CCDC6, CCDC88A, CCL26, CCNDBP1, CCNT1, CCNT2, CCS, CD276, CDAN1, CDC5L, CDCA2, CDCA7, CDCA7L, CDK11A, CDK11B, CDK2AP2, CDK5, CDK5RAP3, CDK6, CDK7, CDK9, CDKN2AIP, CDYL, CDYL2, CEACAM19, CECR9, CELF1, CELF4, CENPS, CEP290, CEP43, CEP57, CEPT1, CERCAM, CFDP1, CGGBP1, CGRRF1, CHCHD10, CHCHD4
CHEK1, CHFR, CHMP6, CHP1, CHPF, CHPF2, CHSY1, CIAPIN1, CIB1, CIRBP, CLCN2, CLINT1, CLN5, CLPTM1L, CLU, CMAS, CMPK1, CNDP2, CNOT2, CNOT3, COLEC11, COLGALT1, COMMD1, COMMD10, COMMD2, COMMD4, COMMD6, COMMD9, COP1, COQ4, CORO1C, COX11, COX17, COX19, COX4I1, CPTP, CRCP, CREB3, CRELD2, CRPPA, CRYZL1, CSGALNACT1, CSGALNACT2, CSRNP1, CTBP2, CTCF, CTDP1, CTNNA1, CTSC, CUL9
CUTA, CUTC, CXADR, CXCL12, CXXC1, CYP51A1, CYTH1, DAP3, DAPK2, DAXX, DBI, DBP, DBR1, DCAF1, DCAF17, DCAF5, DCDC2, DCLK1, DCLRE1C, DCTN3, DCTN6, DDB2, DDX20, DDX24, DEGS1, DEK, DENND4A, DERL1, DERL2, DERPC, DGCR8, DGUOK, DHDDS, DHRS11, DHX15, DHX40, DIABLO, DIDO1, DISC1, DIXDC1, DKC1, DLEU7, DNAJA1, DNAJC19, DNAJC8, DNM1L, DNMT1, DNMT3B, DNPEP, DOLK
DOP1B, DPF2, DPP8, DPP9, DPYSL2, DRAP1, DROSHA, DSE, DUSP12, DUSP22, DUSP26, DXO, DYNLL1, DYNLT4, DYRK1A, DYSF, E4F1, EAPP, EBNA1BP2, EDEM2, EDF1, EGFR, EIF1AY, EIF2AK3, EIF3E, EIF3K, EIF4A3, EIF4G2, ELAVL1, ELOVL1, ELOVL4, ELOVL5, ELOVL6, ELP5, EML1, EML2, ENTPD4, EP400, EPDR1, EPHA4, EPHB3, EPS15, ERAP1, ERAP2, ERG28, ERGIC2, ERLIN2, ERN1, ERP29, ETHE1
ETV5, ETV6, EVA1C, EWSR1, EXOC5, EXOG, EXTL2, EXTL3, FAHD1, FAM135A, FAM161B, FAM8A1, FANCC, FASN, FBXW12, FERMT2, FGF13, FHOD1, FICD, FKBP1B, FKBPL, FLNA, FLNB, FOCAD, FOXH1, FOXO3, FRA10AC1, FSCN1, FTO, FURIN, FUS, G3BP1, G6PC3, GABARAPL1, GABARAPL2, GABARAPL3, GAK, GAL3ST2, GALNT4, GAREM1, GAS2, GATAD1, GATAD2A, GBF1, GCC2, GCN1, GDI2, GFER, GGA1, GGA2
GGA3, GLIPR1, GLMN, GMPPB, GNB1L, GNG10, GNPDA2, GOLGA5, GOPC, GPAA1, GPAT4, GPBAR1, GPER1, GPN1, GPR156, GPR20, GPR89A, GPR89B, GPSM2, GRHPR, GSTK1, GSTO1, GTDC1, GTF2I, GTF2IRD2, GTF2IRD2B, GTF3A, GTPBP3, GTPBP6, GUSBP1, GYPC, H1-10, H1-5, HABP2, HAX1, HDAC1, HDAC4, HDAC5, HDGF, HEXIM1, HEXIM2, HGS, HIC1, HINFP, HIP1, HIPK1, HLA-A, HLA-C, HMBOX1, HMBS
HMG20A, HMG20B, HMGB1, HMGCR, HMGN5, HNRNPAB, HNRNPF, HNRNPH1, HNRNPH2, HOMEZ, HPS1, HPS6, HS3ST3A1, HS3ST3B1, HSD17B10, HSDL2, HSPA8, HSPBP1, HTR2B, HTRA2, HUS1, ICMT, IDUA, IFFO1, IGBP1, IGF2BP3, IK, IL13RA1, ILF3, INPP1, INPP5F, INPP5K, IPMK, IPPK, IQCB1, IRAK1, ITFG1, ITGA6, ITGB1BP1, ITM2B, ITPA, ITSN1, ITSN2, JADE3, JAGN1, JAK2, JRK, JTB, KAT2B, KAT6B
KAT7, KCNMA1, KCNRG, KDM1A, KDM3B, KDM4A, KDM5B, KHDC4, KHDRBS1, KHDRBS3, KIAA0586, KIF13B, KIN, KLF11, KLF13, KLF8, KLHL12, KLHL2, KPNA1, KPNA2, KPNA3, L3HYPDH, LACC1, LAGE3, LANCL1, LARGE1, LARS2, LCOR, LDOC1, LEMD2, LGALS3BP, LGALS8, LGMN, LIMD1, LIMK1, LMAN1, LMAN2, LPAR6, LRBA, LRPPRC, LRR1, LRRC7, LRRFIP1, LUC7L, LYPD6, LZIC, MACF1, MAD2L2, MAEA, MAFB
MAGED1, MAGEF1, MAGOH, MAGOHB, MAGT1, MANBA, MAP2K7, MAP3K20, MAP4K3, MAP4K5, MAPKAP1, MAPKAPK5, MAPRE1, MARCHF9, MARK3, MARK4, MAVS, MBIP, MCTS1, MCUR1, MDM2, MED1, MED12, MED13, MED14, MED17, MED24, MED25, MEN1, METTL1, MEX3D, MFHAS1, MFN1, MFN2, MFSD5, MICAL3, MIER1, MIIP, MINK1, MKNK1, MKNK2, MKRN1, MKRN3, MLF2, MLH3, MMD, MMS19, MPP1, MPV17, MR1
MRC2, MRO, MRPL39, MRPL40, MRPL49, MRPS27, MRTFA, MS4A7, MSH2, MSI2, MSRA, MSRB2, MTAP, MTHFD1, MTMR12, MTO1, MTPAP, MTPN, MTUS1, MUC12, MVB12A, MYD88, MYG1, MYL12B, MYLIP, MYO10, Mgu, NAA10, NACA, NAE1, NAGK, NANS, NAP1L1, NAP1L4, NARF, NAXE, NBN, NBPF15, NCK2, NCOA6, NCOR2, NDRG1, NDRG3, NDUFAF1, NDUFB11, NECTIN2, NEDD4L, NEIL1, NEK6, NELFA
NENF, NFU1, NHEJ1, NHLRC2, NIN, NIPSNAP1, NIPSNAP3A, NIT2, NLRC4, NLRX1, NME1, NME2, NOP58, NOS1, NOTCH2, NOTCH3, NPAS3, NPAT, NPEPL1, NPM3, NPSR1, NPTN, NR1H2, NR2F2, NR3C2, NRBP1, NRF1, NSMAF, NSMCE3, NSUN5, NSUN5P1, NSUN5P2, NUDC, NUDT6, NUDT9, NUP107, NUP210, NUP42, NUP50, NUP88, NXF1, OARD1, ODR4, OGA, OGFRL1, OGG1, OPA3, OS9, OSBPL5, OSCP1
OSGIN1, OSGIN2, OSTF1, OTUB1, OVCA2, OXSR1, PAAF1, PABPC1, PABPN1, PAFAH1B1, PAFAH1B2, PAG1, PAGR1, PAK2, PALMD, PAM16, PANK2, PARG, PARN, PASK, PATL1, PATZ1, PAXBP1, PBX2, PBX3, PCGF1, PCGF6, PCIF1, PDCD10, PDCD2, PDE12, PDF, PDHA1, PDK4, PDLIM7, PDPK1, PDXK, PDXP, PEA15, PELO, PEX19, PEX7, PFKFB3, PGAP2, PGAP3, PHF3, PHF6, PHLPP1, PI4KA, PICK1
PIDD1, PIF1, PIGP, PIK3C2A, PIK3C3, PIK3CB, PIK3R4, PIK3R5, PIN4, PINX1, PIP4K2A, PIP4P1, PIP4P2, PITPNC1, PITPNM1, PIWIL1, PIWIL4, PKD2L1, PKIG, PKN1, PKN2, PKNOX1, PLA2G15, PLBD2, PLD2, PLEKHN1, PLOD3, PLPBP, PLPP3, PLPP5, PMPCA, PNKD, PNPO, POLI, POLR2J, POLR2J2, POT1, POU2F1, PPA1, PPARGC1B, PPAT, PPFIA1, PPHLN1, PPIG, PPIL1, PPIL3, PPIL4, PPM1L, PPP1R12C, PPP1R14B
PPP1R26, PPP1R8, PPP2R3C, PPP5C, PPP6C, PPP6R1, PPP6R2, PRCC, PREB, PRKACA, PRKAG2, PRKD3, PRKY, PRMT5, PRP4K, PRPF19, PRPF31, PRPSAP1, PRPSAP2, PRR11, PRRC1, PRUNE1, PTHLH, PTK2, PTP4A2, PTPN14, PTPN2, PTPRU, PTTG1IP, RAB18, RAB29, RAB36, RAB3GAP1, RAB3GAP2, RAB6A, RAB9B, RABAC1, RABIF, RAD17, RALBP1, RANBP9, RANGRF, RAPGEF1, RAPH1, RASSF1, RBBP5, RBM15B, RBM28, RBM4, RBM4B
RBM6, RBM7, RBM8A, RBPMS, RCBTB1, RCC1L, RCE1, RCN2, RCOR1, RECQL4, RECQL5, REST, REV1, REV3L, REXO1, RFFL, RFX5, RFXANK, RFXAP, RGS21, RGS4, RHEB, RHEBL1, RHOBTB1, RHOBTB2, RHOBTB3, RHOT1, RHOT2, RHOU, RILP, RNASEH1, RNASET2, RND3, RNF113A, RNF130, RNF146, RNF185, RNF19A, RNF19B, RNF216, RNF220, RNF26, RNF34, RNF40, RNF8, RNFT1, RNPEPL1, RNPS1, RP2, RPGRIP1L
RPL36AL, RRAGA, RRAS2, RRP1, RSF1, RSPO3, RTCA, RTL10, RTL8C, RUVBL1, RUVBL2, RWDD2B, S100A16, S100A4, SAFB, SAP18, SAP30L, SART1, SART3, SASH1, SAV1, SCAF1, SCARA3, SCML1, SCO2, SCYL1, SCYL3, SDE2, SDF2L1, SDF4, SDHAF1, SEC14L1, SEC16A, SEC16B, SEC22C, SEC23A, SEC23B, SEC23IP, SEC24C, SEC24D, SEC31A, SEC31B, SELENOT, SELENOW, SEMA3C, SERINC3, SERPINA1, SETD2, SETDB2, SF3A1
SF3A3, SGCE, SGPL1, SGPP1, SGTA, SH2D3C, SH2D4A, SH3BGRL, SH3BGRL3, SH3GL1, SH3KBP1, SHANK1, SIRPA, SIVA1, SKAP2, SLC11A2, SLC12A4, SLC12A8, SLC19A2, SLC20A1, SLC20A2, SLC22A13, SLC22A14, SLC23A2, SLC25A17, SLC25A28, SLC25A32, SLC26A2, SLC26A6, SLC2A4RG, SLC30A5, SLC30A9, SLC31A2, SLC33A1, SLC35C2, SLC35D1, SLC35G1, SLC38A2, SLC39A1, SLC39A14, SLC39A8, SLC3A2, SLC43A1, SLC49A4, SLC4A1AP, SLC50A1, SLC7A1, SLC9A6, SLC9A7, SLC9A8
SLC9A9, SLCO2A1, SLIRP, SLK, SMAD1, SMAD5, SMAD7, SMARCA5, SMARCAD1, SMARCAL1, SMARCC2, SMG5, SMG6, SNAP23, SND1, SNIP1, SNTB1, SNTB2, SNU13, SP1, SP3, SP6, SPART, SPG7, SPPL2A, SQSTM1, SRC, SREBF2, SRGAP2C, SRRT, SS18, SS18L1, SSBP2, ST3GAL5, ST3GAL6, ST6GALNAC4, ST7, STAM, STAM2, STAMBP, STAMBPL1, STARD13, STEAP1, STEAP4, STIM1, STING1, STK11, STK16, STK24, STK25
STK38, STK38L, STK4, STMN1, STOML1, STOML2, STON1, STON2, STX16, STX18, SUFU, SUMF1, SUPT16H, SUPT5H, SUPT6H, SYNCRIP, SYNGR2, SYVN1, TAB1, TADA3, TAF12, TAF15, TAF7, TANK, TAOK2, TAOK3, TARDBP, TAX1BP3, TBC1D15, TBCD, TBK1, TBL1X, TBPL1, TBPL2, TBRG4, TCHP, TCIM, TCTA, TDP1, TEP1, TERF1, TERF2, TERF2IP, TES, TFB1M, TFB2M, TFCP2, TFE3, TFG, TGS1
THOC1, THOC5, THRAP3, TICAM1, TICAM2, TIMM10, TIMM10B, TIMM13, TIMM8B, TIMM9, TJAP1, TLK1, TLR1, TM9SF2, TMEM123, TMEM165, TMEM187, TMEM258, TMEM54, TMEM94, TMOD3, TMSB4Y, TMUB1, TMX1, TNFRSF11A, TNIK, TNIP1, TNIP2, TNKS, TNRC6A, TNS1, TOB1, TOB2, TOM1L2, TOMM22, TOMM34, TOP1MT, TOR2A, TOR3A, TP53, TP53INP1, TPRA1, TPST1, TRAF3IP1, TRAF7, TRAPPC6B, TRDMT1, TRIM11, TRIM25, TRIM37
TRIM38, TRIM39, TRMU, TRPS1, TSC22D1, TSC22D3, TSPAN32, TSPO, TSPYL2, TUBB, TUBB4B, TUBB6, TUBGCP2, TUBGCP3, TUBGCP4, TUG1, TWF2, TXLNA, TXLNG, TXLNGY, TXNDC17, TXNL1, UBA1, UBA3, UBAC1, UBAP1, UBAP2L, UBE2D1, UBE2E3, UBE2L3, UBIAD1, UBL3, UBL5, UBL7, UBN1, UBQLN1, UCK1, UCKL1, UFL1, ULK1, UPF1, UPF2, URI1, USF2, UTP14A, UXT, VAC14, VANGL1, VAPA, VAPB
VBP1, VEZF1, VILL, VPS11, VPS13B, VPS16, VPS18, VPS26C, VPS29, VPS33B, VPS35, VPS45, VPS4A, VPS4B, VPS50, VPS9D1, WASHC5, WBP11, WBP2, WDR11, WDR3, WDR45, WDR45B, WDR48, WDR6, WFDC10B, WFDC3, WFDC6, WFDC8, WIPF2, WIPI1, WIPI2, WRAP73, WRNIP1, WTAP, XIAP, YIPF5, YRDC, YY1AP1, ZBED1, ZBTB21, ZBTB26, ZBTB32, ZDHHC2, ZFP91, ZFYVE9, ZHX1, ZHX2, ZMYND11, ZNF141
ZNF16, ZNF160, ZNF175, ZNF189, ZNF207, ZNF208, ZNF219, ZNF224, ZNF232, ZNF236, ZNF282, ZNF317, ZNF322, ZNF335, ZNF438, ZNF460, ZNF593, ZNF692, ZNF7, ZNF8, ZNG1A

Category: Ubiquitous